A KEGG ortholog group

Reactions catalysed:
- ATP + Nickel-sirohydrochlorin a,c-diamide + 3 Reduced acceptor + H2O <=> ADP + Orthophosphate + 15,17(3)-Seco-F430-17(3)-acid + 3 Acceptor (R11628)

Pathways:
- Porphyrin metabolism (map00860)
- Metabolic pathways (map01100)
- Biosynthesis of secondary metabolites (map01110)
- Microbial metabolism in diverse environments (map01120)
- Biosynthesis of cofactors (map01240)

Modules:
- Coenzyme F430 biosynthesis, sirohydrochlorin => coenzyme F430 (M00836)

Functional classification:
- Enzymes > 6. Ligases > 6.3  Forming carbon-nitrogen bonds > 6.3.3  Cyclo-ligases > 6.3.3.7  Ni-sirohydrochlorin a,c-diamide reductive cyclase

The ortholog described above: Ni-sirohydrochlorin a,c-diamide reductive cyclase subunit CfbC
KEGG ortholog K21610
Symbol: cfbC
EC: 6.3.3.7

Cross-references:
- COG: COG1348

References:
- Zheng K et al. The biosynthetic pathway of coenzyme F430 in methanogenic and methanotrophic archaea. Science 354:339-342 (2016) doi:10.1126/science.aag2947
